Pathway figure: Anthocyanins and musculoskeletal diseases: mechanisms and therapeutic potential
Paper: Anthocyanins and musculoskeletal diseases: mechanisms and therapeutic potential. Xing Lv, et al. Front Nutr. 2025;12(NA). PMC12408315, F5
Candidate Homo sapiens genes, from OCR of the figure and alias matching: SOD1, STAT3, FOXP3, CCR7, CXCR4, IL10, CD38, RORC, NFATC1, MTOR

Caption: Anthocyanins exert protective effects against rheumatoid arthritis (RA) through multiple molecular mechanisms, including immunomodulation (inhibiting Th17, promoting Treg, regulating Tfh/Tfr, and downregulating CD38+ NK cell activity), anti-inflammatory responses (blocking the IL-17A/IL-17RA/JAK-STAT3 pathway, inhibiting NF-κB and MAPKs, reducing FLS proliferation and migration, and suppressing inflammatory factors such as TNF-α, IL-1β, and IL-6), joint protection (inhibiting MMPs/collagenase and osteoclast differentiation), antioxidant/promoting apoptosis body clearance (increasing SOD, T-AOC, inhibiting iNOS, MDA, activating STAT5/MERTK), and epigenetic regulation (inhibiting HATs, reducing NF-κB acetylation, promoting p21/Bax expression to induce cell cycle arrest and apoptosis). Malβg, malvidin-3-O-β glucoside; Dp, delphinidin; GPE, grape polyphenol extract; PR, propolis; RRE, red raspberry extract; ACNs, anthocyanins; Cy, cyanidin; ME, mulberry fruit extract; C3G, cyanidin-3-glucoside; LRAC, L. ruthenicum anthocyanins; AEBS, anthocyanin extracted from black soybean seed coats; PCA, protocatechuic acid. Created with BioRender.com
